Curated chemical-gene interactions, Comparative Toxicogenomics Database
Organism: Oryzias latipes

The compound results in increased activity of protein:
- ESR1 (PMID 26916392)

Compound: bisphenol F (MeSH C000611646)
